Regulon: TPP regulon
Species: Thiobacillus denitrificans
Database: RegPrecise 3
Biological process: Thiamine biosynthesis
Effector: Thiamine pyrophosphate
Regulator family: RF00059
Regulog: TPP - Various betaproteobacteria
Regulator type: RNA regulatory element
Size: 1 genes in 1 operons
Method: comparative genomics reconstruction; positions are relative to the first gene's start codon

Regulated operons:
Operon thiC
  Element: ACCCGCTCGCCAGGG... at -185 (score 52.1)
  thiC (Tbd_2694): Thiamin biosynthesis protein ThiC
